Acbd7, acyl-Coenzyme A binding domain containing 7 (Mus musculus)
============================================================

Lipid-related gene in the LIPID MAPS Proteome Database (LMP004209). Gene ID 78245. UniProt Q9D258.

Synonyms: 9230116B18Rik
Alternate names: acyl-CoA-binding domain-containing protein 7
Map Location: 2 A1 2
Function: Binds medium- and long-chain acyl-CoA esters. {ECO:0000250}.
Similarity: Belongs to the ACBD7 family. {ECO:0000305}.
Similarity: Contains 1 ACB (acyl-CoA-binding) domain. {ECO:0000255 PROSITE-ProRule:PRU00573}.
GO function: fatty-acyl-CoA binding (IEA); lipid binding (IEA)
Domains: Acyl-CoA-binding protein, ACBP; FERM/acyl-CoA-binding protein, 3-helical bundle